MNXR157548: GDP-L-galactose phosphorylase

Reaction: GDP-L-galactose (MNXM1093017) + phosphate (MNXM9) = GDP (MNXM1103285) + alpha-D-galactose 1-phosphate (MNXM1364213)
Not balanced or not checked.

The same reaction in each source database:
- BiGG GDPGALPL_c (GDP-L-galactose phosphorylase): Alpha-D-Galactose 1-phosphate + GDP C10H12N5O11P2 + H+ = Phosphate + GDP-L-galactose
